Ortholog: pyruvate synthase (flavodoxin) subunit D
KEGG ortholog K28729
Symbol: porD
EC: 1.2.8.1

Reactions catalysed
Pyruvate + CoA + Oxidized flavodoxin <=> Acetyl-CoA + CO2 + Reduced flavodoxin (R10866)

Pathways
Pyruvate metabolism (map00620)
Carbon fixation pathways in prokaryotes (map00720)
Metabolic pathways (map01100)
Microbial metabolism in diverse environments (map01120)
Carbon metabolism (map01200)
2-Oxocarboxylic acid metabolism (map01210)

Modules
Reductive citrate cycle (Arnon-Buchanan cycle) (M00173)
Pyruvate oxidation, pyruvate => acetyl-CoA (M00307)

Functional classification
Enzymes > 1. Oxidoreductases > 1.2  Acting on the aldehyde or oxo group of donors > 1.2.8  With a flavin or flavoprotein as acceptor > 1.2.8.1  pyruvate synthase (flavodoxin)
Enzymes of 2-oxocarboxylic acid metabolism [br01601.html] > 2-Oxoacid oxidizing enzymes

Cross-references
COG: COG1144

References
Hughes NJ et al. Identification of carboxylation enzymes and characterization of a novel four-subunit pyruvate:flavodoxin oxidoreductase from Helicobacter pylori. J Bacteriol 177:3953-9 (1995) PMID:7608066
Hughes NJ et al. Helicobacter pylori porCDAB and oorDABC genes encode distinct pyruvate:flavodoxin and 2-oxoglutarate:acceptor oxidoreductases which mediate electron transport to NADP. J Bacteriol 180:1119-28 (1998) PMID:9495749
